amon
Organism: Drosophila melanogaster
Protein name: Neuroendocrine convertase 2

Receptors in cell-cell communication lists:
tll (Protein tailless): listed by FlyPhoneDB2; other; high rank; annotation